MNXR202183: reaction in the MetaNetX namespace

Reaction: holo-[ACP] (MNXM1091285) + a (2E)-enoyl fatty acid (MNXM1561229) + ATP (MNXM3) = a (2E)-enoyl-[ACP] (MNXM1091336) + diphosphate (MNXM11) + AMP (MNXM728294)
Not balanced or not checked.

The same reaction in each source database:
- Rhea 74911: a (2E)-enoyl fatty acid + holo-[ACP] + ATP = a (2E)-enoyl-[ACP] + AMP + diphosphate
